Kinetic measurements of one enzymatic reaction
Rattus norvegicus: thioredoxin-disulfide reductase (EC 1.8.1.9), Txnrd1 (O89049). Source: Interactions of quinones with thioredoxin reductase: a challenge to the antioxidant role of the mammalian selenoprotein (PMID 14604985).
  - forward direction; rate law Ping Pong; recombinant; pH 7, 25 °C; concentration(Duroquinone) 0 to 5e-05 M, kcat 0.12 ± 0.01 s^-1, kcat/Km(Duroquinone) 600 ± 50 M^-1 s^-1

Reaction: 2 H+ + 2 NADPH + Duroquinone <-> 2 NADP+ + Tetramethyl-hydroquinone (SABIO-RK)
MetaNetX Reaction: MNXR129957